Model for the control of storage compound synthesis and accumulation in maturing seeds of Arabidopsis thaliana.Precursors for fatty acid synthesis are derived from sucrose through the glycolysis, the OPPP and the RuBisCO shunt
Storage Reserve Accumulation in Arabidopsis: Metabolic and Developmental Control of Seed Filling. Sébastien Baud, et al. Arabidopsis Book. 2008;6:e0113. PMC3243342, F6

Model for the control of storage compound synthesis and accumulation in maturing seeds of Arabidopsis thaliana.Precursors for fatty acid synthesis are derived from sucrose through the glycolysis, the OPPP and the RuBisCO shunt. Fatty acids synthesised in the plastids are then exported toward the cytosol in the form of acyl-CoAs, acylated on a glycerol backbone to form triacylglycerides, which are ultimately stored in oil bodies. Amino acids required for the synthesis of seed storage proteins are either directly imported from the maternal tissues or synthesised/modified in the embryo. Solid arrows represent positive transcriptional regulations. Target genes encoding actors of the metabolic network are placed in the inner ring of the scheme. ACCase, heteromeric acetyl-CoA carboxylase; FA, fatty acids; OPPP, oxidative pentose phosphate pathway; PDHp, plastidial pyruvate dehydrogenase complex; PKp, plastidial pyruvate kinase; SSP, seed storage proteins; TAG, triacylglycerides.

Possible Homo sapiens genes, matched automatically to the figure's text: ADGRL1, SPAG8, CBX1, ADGRL2, ABI3
